MNXR170447: reaction in the MetaNetX namespace

Reaction: (2R)-2-hydroxyoctadecanoyl-CoA = heptadecanal + formyl-CoA
Mass and charge balanced.
Compounds:
- (2R)-2-hydroxyoctadecanoyl-CoA (MNXM101119; chebi:171666), C39H66N7O18P3S, charge -4, SMILES CCCCCCCCCCCCCCCC[C@@H](O)C(=O)SCCNC(=O)CCNC(=O)[C@H](O)C(C)(C)COP(=O)([O-])OP(=O)([O-])OC[C@H]1O[C@@H](N2C=NC3=C2N=CN=C3N)[C@H](O)[C@@H]1OP(=O)([O-])[O-]
- heptadecanal (MNXM18346; chebi:138631), C17H34O, charge 0, SMILES CCCCCCCCCCCCCCCCC=O
- formyl-CoA (MNXM738242; chebi:57376), C22H32N7O17P3S, charge -4, SMILES CC(C)(COP(=O)([O-])OP(=O)([O-])OC[C@H]1O[C@@H](N2C=NC3=C2N=CN=C3N)[C@H](O)[C@@H]1OP(=O)([O-])[O-])[C@@H](O)C(=O)NCCC(=O)NCCSC=O

The same reaction in each source database:
- Rhea 55196: 2-hydroxyoctadecanoyl-CoA = heptadecanal + formyl-CoA
- Rhea 67448: (2R)-2-hydroxyoctadecanoyl-CoA = heptadecanal + formyl-CoA
